# Rho-related GTP-binding protein RhoD (gene RHOD, UniProt O00212, HMDBP08550, locus 11q14.3); also called Rho-related protein HP1, RhoHP1

Organism: Homo sapiens
EC: 3.6.5.2
Location: Cell membrane; Lipid-anchor; Cytoplasmic side (Potential)
General function: Involved in GTP binding
Specific function: Involved in endosome dynamics. May coordinate membrane transport with the function of the cytoskeleton. Participates in reorganization of actin cytoskeleton
Domains: Ras (PF00071)

## Associated metabolites
Guanosine triphosphate

## Gene Ontology
Component: cell part; intracellular
Function: gtp binding; guanyl ribonucleotide binding; guanyl nucleotide binding; purine nucleotide binding; binding; nucleotide binding
Process: signal transduction; regulation of cellular process; regulation of biological process; biological regulation; intracellular signal transduction; small gtpase mediated signal transduction

## References
PMID 15489334, PMID 16554811, PMID 12577064, PMID 9116026